Ortholog: Zierdtviridae head maturation protease
KEGG ortholog K27851
